Protein glycosylation in Dictyostelium discoideum (Social amoeba)

Class: Protein modification

Member: UDP-galactose:fucoside alpha-3-galactosyltransferase, gene agtA, UniProt Q54RP0, EC 2.4.1.37
  an alpha-L-fucosyl-(1->2)-beta-D-galactosyl derivative + UDP-alpha-D-galactose = an alpha-D-galactosyl-(1->3)-[alpha-L-fucosyl-(1->2)]-beta-D-galactosyl derivative + UDP + H(+) [RHEA:14349] PMID:15123660
  Cofactors: Mn(2+)
  Regulation: Stimulated by dithiothreitol (DTT) in vitro. Totally inhibited by EDTA.
  Location: Cytoplasm
Member: Chitobiosyldiphosphodolichol beta-mannosyltransferase, gene alg1, UniProt P90522, EC 2.4.1.142
  an N,N'-diacetylchitobiosyl-diphospho-di-trans,poly-cis-dolichol + GDP-alpha-D-mannose => a beta-D-Man-(1->4)-beta-D-GlcNAc-(1->4)-alpha-D-GlcNAc-diphospho-di-trans,poly-cis-dolichol + GDP + H(+) [RHEA:13865]
  Location: Endoplasmic reticulum membrane; Single-pass membrane protein
  Function: Participates in the formation of the lipid-linked precursor oligosaccharide for N-glycosylation. Involved in assembling the dolichol-pyrophosphate-GlcNAc(2)-Man(5) intermediate on the cytoplasmic surface of the ER.
  Evidence for the pathway: by similarity
Member: GDP-Man:Man(3)GlcNAc(2)-PP-Dol alpha-1,2-mannosyltransferase, gene alg11, UniProt Q54DM9, EC 2.4.1.131
  an alpha-D-Man-(1->3)-[alpha-D-Man-(1->6)]-beta-D-Man-(1->4)-beta-D-GlcNAc-(1->4)-alpha-D-GlcNAc-diphospho-di-trans,poly-cis-dolichol + 2 GDP-alpha-D-mannose => an alpha-D-Man-(1->2)-alpha-D-Man-(1->2)-alpha-D-Man-(1->3)-[alpha-D-Man-(1->6)]-beta-D-Man-(1->4)-beta-D-GlcNAc-(1->4)-alpha-D-GlcNAc-diphospho-di-trans,poly-cis-dolichol + 2 GDP + 2 H(+) [RHEA:29523]
  Location: Endoplasmic reticulum membrane; Single-pass membrane protein
  Function: GDP-Man:Man(3)GlcNAc(2)-PP-Dol alpha-1,2-mannosyltransferase that operates in the biosynthetic pathway of dolichol-linked oligosaccharides, the glycan precursors employed in protein asparagine (N)-glycosylation. The assembly of dolichol-linked oligosaccharides begins on the cytosolic side of the endoplasmic reticulum membrane and finishes in its lumen. The sequential addition of sugars to dolichol pyrophosphate produces dolichol-linked oligosaccharides containing fourteen sugars, including two GlcNAcs, nine mannoses and three glucoses. Once assembled, the oligosaccharide is transferred from the lipid to nascent proteins by oligosaccharyltransferases. Catalyzes, on the cytoplasmic face of the endoplasmic reticulum, the addition of the fourth and fifth mannose residues to the dolichol-linked oligosaccharide chain, to produce Man(5)GlcNAc(2)-PP-dolichol core oligosaccharide.
  Evidence for the pathway: by similarity
Member: Alpha-1,3/1,6-mannosyltransferase ALG2, gene alg2, UniProt Q7KWM5, EC 2.4.1.132, 2.4.1.257
  a beta-D-Man-(1->4)-beta-D-GlcNAc-(1->4)-alpha-D-GlcNAc-diphospho-di-trans,poly-cis-dolichol + GDP-alpha-D-mannose => an alpha-D-Man-(1->3)-beta-D-Man-(1->4)-beta-D-GlcNAc-(1->4)-alpha-D-GlcNAc-diphospho-di-trans,poly-cis-dolichol + GDP + H(+) [RHEA:29515]
  an alpha-D-Man-(1->3)-beta-D-Man-(1->4)-beta-D-GlcNAc-(1->4)-alpha-D-GlcNAc-diphospho-di-trans,poly-cis-dolichol + GDP-alpha-D-mannose => an alpha-D-Man-(1->3)-[alpha-D-Man-(1->6)]-beta-D-Man-(1->4)-beta-D-GlcNAc-(1->4)-alpha-D-GlcNAc-diphospho-di-trans,poly-cis-dolichol + GDP + H(+) [RHEA:29519]
  Location: Endoplasmic reticulum membrane; Single-pass membrane protein
  Function: Mannosylates Man(2)GlcNAc(2)-dolichol diphosphate and Man(1)GlcNAc(2)-dolichol diphosphate to form Man(3)GlcNAc(2)-dolichol diphosphate.
  Evidence for the pathway: by similarity
Member: Probable Dol-P-Man:Man(5)GlcNAc(2)-PP-Dol alpha-1,3-mannosyltransferase, gene alg3, UniProt Q55F69, EC 2.4.1.258
  an alpha-D-Man-(1->2)-alpha-D-Man-(1->2)-alpha-D-Man-(1->3)-[alpha-D-Man-(1->6)]-beta-D-Man-(1->4)-beta-D-GlcNAc-(1->4)-alpha-D-GlcNAc-diphospho-di-trans,poly-cis-dolichol + a di-trans,poly-cis-dolichyl beta-D-mannosyl phosphate => an alpha-D-Man-(1->2)-alpha-D-Man-(1->2)-alpha-D-Man-(1->3)-[alpha-D-Man-(1->3)-alpha-D-Man-(1->6)]-beta-D-Man-(1->4)-beta-D-GlcNAc-(1->4)-alpha-D-GlcNAc-diphospho-di-trans,poly-cis-dolichol + a di-trans,poly-cis-dolichyl phosphate + H(+) [RHEA:29527]
  Location: Endoplasmic reticulum membrane; Multi-pass membrane protein
  Evidence for the pathway: by similarity
Member: Dolichyl-phosphate beta-glucosyltransferase, gene alg5, UniProt Q54J42, EC 2.4.1.117
  a di-trans,poly-cis-dolichyl phosphate + UDP-alpha-D-glucose => a di-trans,poly-cis-dolichyl beta-D-glucosyl phosphate + UDP [RHEA:15401]
  Location: Endoplasmic reticulum membrane; Single-pass membrane protein
  Evidence for the pathway: by similarity
Member: Probable dolichyl pyrophosphate Man9GlcNAc2 alpha-1,3-glucosyltransferase, gene alg6, UniProt Q54QG6, EC 2.4.1.267
  an alpha-D-Man-(1->2)-alpha-D-Man-(1->2)-alpha-D-Man-(1->3)-[alpha-D-Man-(1->2)-alpha-D-Man-(1->3)-[alpha-D-Man-(1->2)-alpha-D-Man-(1->6)]-alpha-D-Man-(1->6)]-beta-D-Man-(1->4)-beta-D-GlcNAc-(1->4)-alpha-D-GlcNAc-diphospho-di-trans,poly-cis-dolichol + a di-trans,poly-cis-dolichyl beta-D-glucosyl phosphate => an alpha-D-Glc-(1->3)-alpha-D-Man-(1->2)-alpha-D-Man-(1->2)-alpha-D-Man-(1->3)-[alpha-D-Man-(1->2)-alpha-D-Man-(1->3)-[alpha-D-Man-(1->2)-alpha-D-Man-(1->6)]-alpha-D-Man-(1->6)]-beta-D-Man-(1->4)-beta-D-GlcNAc-(1->4)-alpha-D-GlcNAc-diphospho-di-trans,poly-cis-dolichol + a di-trans,poly-cis-dolichyl phosphate + H(+) [RHEA:30635]
  Location: Endoplasmic reticulum membrane; Multi-pass membrane protein
  Evidence for the pathway: by similarity
Member: UDP-N-acetylglucosamine--dolichyl-phosphate N-acetylglucosaminephosphotransferase, gene alg7, UniProt P0CD61, EC 2.7.8.15
  a di-trans,poly-cis-dolichyl phosphate + UDP-N-acetyl-alpha-D-glucosamine => an N-acetyl-alpha-D-glucosaminyl-diphospho-di-trans,poly-cis-dolichol + UMP [RHEA:13289]
  Cofactors: Mg(2+)
  Regulation: Inhibited by natural nucleoside antibiotic tunicamycin, which acts as a structural analog and competitor of UDP-GlcNAc.
  Location: Endoplasmic reticulum membrane; Multi-pass membrane protein
  Evidence for the pathway: by similarity
Member: Dolichyl pyrophosphate Glc1Man9GlcNAc2 alpha-1,3-glucosyltransferase, gene alg8, UniProt Q554E2, EC 2.4.1.265
  an alpha-D-Glc-(1->3)-alpha-D-Man-(1->2)-alpha-D-Man-(1->2)-alpha-D-Man-(1->3)-[alpha-D-Man-(1->2)-alpha-D-Man-(1->3)-[alpha-D-Man-(1->2)-alpha-D-Man-(1->6)]-alpha-D-Man-(1->6)]-beta-D-Man-(1->4)-beta-D-GlcNAc-(1->4)-alpha-D-GlcNAc-diphospho-di-trans,poly-cis-dolichol + a di-trans,poly-cis-dolichyl beta-D-glucosyl phosphate => an alpha-D-Glc-(1->3)-alpha-D-Glc-(1->3)-alpha-D-Man-(1->2)-alpha-D-Man-(1->2)-alpha-D-Man-(1->3)-[alpha-D-Man-(1->2)-alpha-D-Man-(1->3)-[alpha-D-Man-(1->2)-alpha-D-Man-(1->6)]-alpha-D-Man-(1->6)]-beta-D-Man-(1->4)-beta-D-GlcNAc-(1->4)-alpha-D-GlcNAc-diphospho-di-trans,poly-cis-dolichol + a di-trans,poly-cis-dolichyl phosphate + H(+) [RHEA:31307]
  Location: Endoplasmic reticulum membrane; Multi-pass membrane protein
  Function: Dolichyl pyrophosphate Glc1Man9GlcNAc2 alpha-1,3-glucosyltransferase that operates in the biosynthetic pathway of dolichol-linked oligosaccharides, the glycan precursors employed in protein asparagine (N)-glycosylation. The assembly of dolichol-linked oligosaccharides begins on the cytosolic side of the endoplasmic reticulum membrane and finishes in its lumen. The sequential addition of sugars to dolichol pyrophosphate produces dolichol-linked oligosaccharides containing fourteen sugars, including two GlcNAcs, nine mannoses and three glucoses. Once assembled, the oligosaccharide is transferred from the lipid to nascent proteins by oligosaccharyltransferases. In the lumen of the endoplasmic reticulum, adds the second glucose residue from dolichyl phosphate glucose (Dol-P-Glc) onto the lipid-linked oligosaccharide intermediate Glc(1)Man(9)GlcNAc(2)-PP-Dol to produce Glc(2)Man(9)GlcNAc(2)-PP-Dol.
  Evidence for the pathway: by similarity
Member: Dolichyl-diphosphooligosaccharide--protein glycosyltransferase 48 kDa subunit, gene ddost, UniProt Q54E62
  Location: Endoplasmic reticulum membrane; Single-pass type I membrane protein
  Function: Subunit of the oligosaccharyl transferase (OST) complex that catalyzes the initial transfer of a defined glycan (Glc(3)Man(9)GlcNAc(2) in eukaryotes) from the lipid carrier dolichol-pyrophosphate to an asparagine residue within an Asn-Xaa-Ser/Thr consensus motif in nascent polypeptide chains, the first step in protein N-glycosylation. N-glycosylation occurs cotranslationally and the complex associates with the Sec61 complex at the channel-forming translocon complex that mediates protein translocation across the endoplasmic reticulum (ER). All subunits are required for a maximal enzyme activity.
Member: Dolichyldiphosphatase 1, gene dolpp1, UniProt Q86IX2, EC 3.6.1.43
  a di-trans,poly-cis-dolichyl diphosphate + H2O = a di-trans,poly-cis-dolichyl phosphate + phosphate + H(+) [RHEA:14385]
  Location: Endoplasmic reticulum membrane; Multi-pass membrane protein
  Function: Required for efficient N-glycosylation. Necessary for maintaining optimal levels of dolichol-linked oligosaccharides. Hydrolyzes dolichyl pyrophosphate at a very high rate and dolichyl monophosphate at a much lower rate. Does not act on phosphatidate (By similarity).
Member: Dolichol-phosphate mannosyltransferase subunit 1, gene dpm1, UniProt Q54LP3, EC 2.4.1.83
  a di-trans,poly-cis-dolichyl phosphate + GDP-alpha-D-mannose = a di-trans,poly-cis-dolichyl beta-D-mannosyl phosphate + GDP [RHEA:21184]
  Cofactors: Mg(2+), Mn(2+), Ca(2+)
  Location: Endoplasmic reticulum
  Function: Transfers mannose from GDP-mannose to dolichol monophosphate to form dolichol phosphate mannose (Dol-P-Man) which is the mannosyl donor in pathways leading to N-glycosylation, glycosyl phosphatidylinositol membrane anchoring, and O-mannosylation of proteins; catalytic subunit of the dolichol-phosphate mannose (DPM) synthase complex.
  Evidence for the pathway: by similarity
Member: Dolichol phosphate-mannose biosynthesis regulatory protein, gene dpm2-1, UniProt Q556K9
  Location: Endoplasmic reticulum membrane; Multi-pass membrane protein
  Function: Regulates the biosynthesis of dolichol phosphate-mannose. Regulatory subunit of the dolichol-phosphate mannose (DPM) synthase complex; essential for the ER localization and stable expression of dpm1 (By similarity).
Member: Dolichol-phosphate mannosyltransferase subunit 3, gene dpm3, UniProt Q76NT6
  Location: Endoplasmic reticulum membrane; Multi-pass membrane protein
  Function: Stabilizer subunit of the dolichol-phosphate mannose (DPM) synthase complex; tethers catalytic subunit dpm1 to the ER.
Member: Probable UDP-glucose:glycoprotein glucosyltransferase A, gene ggtA, UniProt Q8T191, EC 2.4.1.-
  Cofactors: Ca(2+), Mn(2+)
  Location: Endoplasmic reticulum lumen. Endoplasmic reticulum-Golgi intermediate compartment
  Function: Recognizes glycoproteins with minor folding defects. Reglucosylates single N-glycans near the misfolded part of the protein, thus providing quality control for protein folding in the endoplasmic reticulum (By similarity).
Member: [Skp1-protein]-hydroxyproline N-acetylglucosaminyltransferase, gene gnt1, UniProt Q8T1C6, EC 2.4.1.229
  trans-4-hydroxy-L-prolyl-[Skp1 protein] + UDP-N-acetyl-alpha-D-glucosamine = O-(N-acetyl-alpha-D-glucosaminyl)-trans-4-hydroxy-L-prolyl-[Skp1 protein] + UDP + H(+) [RHEA:17841] PMID:10593934
  Cofactors: Mg(2+)
  Regulation: Requires dithiothreitol (DTT) for activity in vitro. Activated by Tween 20 or Tween 80 in vitro. Inhibited by UMP, UDP, UTP, 4-thio-UMP, Bio-11-UTP, and UDP-Glc but not by uridine, dUDP, dUMP, UDP-hexanolamine, and CTP. Also inhibited by EDTA.
  Location: Cytoplasm
Member: Dolichyl-diphosphooligosaccharide--protein glycosyltransferase subunit 1, gene ost1, UniProt Q54C27
  Location: Endoplasmic reticulum membrane; Single-pass type I membrane protein
  Function: Subunit of the oligosaccharyl transferase (OST) complex that catalyzes the initial transfer of a defined glycan (Glc(3)Man(9)GlcNAc(2) in eukaryotes) from the lipid carrier dolichol-pyrophosphate to an asparagine residue within an Asn-Xaa-Ser/Thr consensus motif in nascent polypeptide chains, the first step in protein N-glycosylation. N-glycosylation occurs cotranslationally and the complex associates with the Sec61 complex at the channel-forming translocon complex that mediates protein translocation across the endoplasmic reticulum (ER). All subunits are required for a maximal enzyme activity.
Member: Dolichyl-diphosphooligosaccharide--protein glycosyltransferase subunit 2, gene ost2, UniProt Q54FB6
  Location: Endoplasmic reticulum membrane; Multi-pass membrane protein
  Function: Subunit of the oligosaccharyl transferase (OST) complex that catalyzes the initial transfer of a defined glycan (Glc(3)Man(9)GlcNAc(2) in eukaryotes) from the lipid carrier dolichol-pyrophosphate to an asparagine residue within an Asn-Xaa-Ser/Thr consensus motif in nascent polypeptide chains, the first step in protein N-glycosylation. N-glycosylation occurs cotranslationally and the complex associates with the Sec61 complex at the channel-forming translocon complex that mediates protein translocation across the endoplasmic reticulum (ER). All subunits are required for a maximal enzyme activity.
Member: Dolichyl-diphosphooligosaccharide--protein glycosyltransferase subunit 4, gene ost4, UniProt Q54V54
  Location: Endoplasmic reticulum membrane; Single-pass type III membrane protein
  Function: Subunit of the oligosaccharyl transferase (OST) complex that catalyzes the initial transfer of a defined glycan (Glc(3)Man(9)GlcNAc(2) in eukaryotes) from the lipid carrier dolichol-pyrophosphate to an asparagine residue within an Asn-Xaa-Ser/Thr consensus motif in nascent polypeptide chains, the first step in protein N-glycosylation. N-glycosylation occurs cotranslationally and the complex associates with the Sec61 complex at the channel-forming translocon complex that mediates protein translocation across the endoplasmic reticulum (ER). All subunits are required for a maximal enzyme activity.
Member: Man(5)GlcNAc(2)-PP-dolichol translocation protein RFT1, gene rft1, UniProt Q54IV7
  Location: Endoplasmic reticulum membrane; Multi-pass membrane protein
  Function: Intramembrane glycolipid transporter that operates in the biosynthetic pathway of dolichol-linked oligosaccharides, the glycan precursors employed in protein asparagine (N)-glycosylation. The sequential addition of sugars to dolichol pyrophosphate produces dolichol-linked oligosaccharides containing fourteen sugars, including two GlcNAcs, nine mannoses and three glucoses. Once assembled, the oligosaccharide is transferred from the lipid to nascent proteins by oligosaccharyltransferases. The assembly of dolichol-linked oligosaccharides begins on the cytosolic side of the endoplasmic reticulum membrane and finishes in its lumen. RFT1 could mediate the translocation of the cytosolically oriented intermediate DolPP-GlcNAc2Man5, produced by ALG11, into the ER lumen where dolichol-linked oligosaccharides assembly continues (By similarity). However, the intramembrane lipid transporter activity could not be confirmed in vitro (By similarity).
  Evidence for the pathway: by similarity
Member: Dolichyl-diphosphooligosaccharide--protein glycosyltransferase subunit STT3, gene stt3, UniProt Q54NM9, EC 2.4.99.18
  a di-trans,poly-cis-dolichyl diphosphooligosaccharide + L-asparaginyl-[protein] = N(4)-(oligosaccharide-(1->4)-N-acetyl-beta-D-glucosaminyl-(1->4)-N-acetyl-beta-D-glucosaminyl)-L-asparaginyl-[protein] + a di-trans,poly-cis-dolichyl diphosphate + H(+) [RHEA:22980]
  Cofactors: Mg(2+), Mn(2+)
  Location: Endoplasmic reticulum membrane; Multi-pass membrane protein
  Function: Catalytic subunit of the oligosaccharyl transferase (OST) complex that catalyzes the initial transfer of a defined glycan (Glc(3)Man(9)GlcNAc(2) in eukaryotes) from the lipid carrier dolichol-pyrophosphate to an asparagine residue within an Asn-Xaa-Ser/Thr consensus motif in nascent polypeptide chains, the first step in protein N-glycosylation. N-glycosylation occurs cotranslationally and the complex associates with the Sec61 complex at the channel-forming translocon complex that mediates protein translocation across the endoplasmic reticulum (ER). All subunits are required for a maximal enzyme activity. This subunit contains the active site and the acceptor peptide and donor lipid-linked oligosaccharide (LLO) binding pockets.
  Evidence for the pathway: by similarity
Member: Dolichyl-diphosphooligosaccharide--protein glycosyltransferase subunit swp1, gene swp1, UniProt Q54HG9
  Location: Endoplasmic reticulum membrane; Multi-pass membrane protein
  Function: Subunit of the oligosaccharyl transferase (OST) complex that catalyzes the initial transfer of a defined glycan (Glc(3)Man(9)GlcNAc(2) in eukaryotes) from the lipid carrier dolichol-pyrophosphate to an asparagine residue within an Asn-Xaa-Ser/Thr consensus motif in nascent polypeptide chains, the first step in protein N-glycosylation. N-glycosylation occurs cotranslationally and the complex associates with the Sec61 complex at the channel-forming translocon complex that mediates protein translocation across the endoplasmic reticulum (ER). All subunits are required for a maximal enzyme activity.
